Diatrizoate Meglumine
organism not stated, Comparative Toxicogenomics Database, MeSH D003974

Effects on cell and tissue processes:
- Diatrizoate Meglumine promotes the reaction [EDN1 protein results in increased vasoconstriction], in Kidney, Arteries (PMID 9647448)
